Dexibuprofen
KEGG drug group DG00756

Class:
* Anti-inflammatory
* DG01908  Anti-inflammatory drug, propionic acid derivatives
* DG01504  Nonsteroidal anti-inflammatory drug (NSAID)
* DG01908  Anti-inflammatory drug, propionic acid derivatives

Members:
* D03715  Dexibuprofen (USAN/INN)
* D03718  Dexibuprofen lysine (USAN)

Comment:
* ATC code: M01AE14
